Regulated entity: Mob1
Type: protein family
Organism: Homo sapiens
Identifier: SIGNOR-PF42
Members: MOB1B, MOB1A

Curated causal relations that act on it:
STK3 (Serine/threonine-protein kinase 3) up-regulates Mob1 (protein family) by phosphorylation.
  Evidence (PMID 21808241; Homo sapiens; The regulation of MOB1 and LATS1/2 by MST1/2 may be organ and disease-specific.): Mob1, which forms a complex with lats1/2, is also phosphorylated by mst1/2, resulting in an enhanced lats1/2 mob1 interaction.

STK3/4 (protein family: STK4, STK3) up-regulates the activity of Mob1 (protein family) by phosphorylation.
  Evidence (PMID 23431053; Homo sapiens): Mob1, when phosphorylated by MST1/2, binds to the autoinhibitory motif in Lats1/2, which in turn leads to the phosphorylation of the Lats activation loop (Lats1 S909 and Lats2 S872) and thereby an increase of their kinase activity

STK4 (Serine/threonine-protein kinase 4) up-regulates Mob1 (protein family) by phosphorylation.
  Evidence (PMID 21808241; Homo sapiens; MOB1a and MOB1b are near identical to each other with protein sequence homology>90%, and more importantly, both of them are putative tumor suppressors.): Mob1, which forms a complex with lats1/2, is also phosphorylated by mst1/2, resulting in an enhanced lats1/2mob1 interaction.